KLF9: pathway-derived functional interactions
Reactome functional interaction network. Organism: Homo sapiens.

- KLF9 is acted on by [expression control] MAX, NR3C1, STAT3, ZNF263.